Organism: Homo sapiens

Ligands in cell-cell communication lists:
FN1 (Fibronectin): listed by Baccin 2019 (via LIANA), CellChatDB (via LIANA), CellChatDB v2, CellPhoneDB (via LIANA), Cellinker (via LIANA), LIANA consensus, OmniPath ligrecextra; FN1 signalling; ecm-receptor; KEGG: hsa04512; PMID 10772816, 11839764, 7688313, 33731188, 9842903, 7626807, 8314844, 16988024, 8120056, 11010812
JAM2 (Junctional adhesion molecule B): listed by CellChatDB (via LIANA), CellChatDB v2, Cellinker (via LIANA), LIANA consensus, OmniPath ligrecextra; JAM signalling; cell-cell contact; KEGG: hsa04514; PMID 12070135
SPP1 (Osteopontin): listed by Baccin 2019 (via LIANA), CellChatDB (via LIANA), CellChatDB v2, ICELLNET (via LIANA), LIANA consensus; SPP1 signalling; secreted signaling; PMID 21907263
VTN (Vitronectin): listed by CellChatDB (via LIANA), CellChatDB v2, CellPhoneDB (via LIANA), LIANA consensus, OmniPath ligrecextra; VTN signalling; ecm-receptor; KEGG: hsa04512
DSPP (Dentin sialophosphoprotein): listed by CellChatDB (via LIANA), CellChatDB v2, LIANA consensus, OmniPath ligrecextra; DSPP signalling; ecm-receptor; KEGG: hsa04512
ADAM9 (Disintegrin and metalloproteinase domain-containing protein 9): listed by ICELLNET v2; ECM interaction; PMID 15361064
L1CAM (Neural cell adhesion molecule L1): listed by ICELLNET v2; Cell adhesion; PMID 9396761
TGFB1 (Transforming growth factor beta-1 proprotein): listed by Baccin 2019 (via LIANA)

Receptor: ITGAV+ITGB1